Pathway figure: PI3K signaling: a molecular pathway associated with acute hypophagic response during inflammatory challenges
Paper: PI3K signaling: a molecular pathway associated with acute hypophagic response during inflammatory challenges. Beatriz C Borges, et al. Mol Cell Endocrinol. ;438:36-41. PMC5116261, F1
Text mining of the figure suggests these Homo sapiens genes: INSR, LEPR, JAK2, STAT3, PTEN, TSC1, TSC2, RHEB, MTOR, POMC
Text mining of the figure suggests these Mus musculus genes: Insr, Lepr, Jak2, Stat3, Pten, Tsc1, Tsc2, Rheb, Mtor, Pomc

Caption: LPS stimulates insulin and leptin secretion in peripheral tissues as well as secretion of other pro-inflammatory cytokines in microglial cells and periphery. Insulin, leptin and cytokines bind to their receptors in hypothalamic neurons in the arcuate nucleus (ARC) and acutely activate the PI3K/AKT/mTOR/FoxO1 pathway. Simultaneously, leptin and other cytokines trigger the activation of JAK-STAT3 pathway. The final step in both pathways is the stimulation of transcription of POMC, which in turn inhibits food intake and promotes a reduction of the body weight. Abbreviations: InsR: insulin receptor, Lepr: leptin receptor, IRS: insulin receptor substrate, JAK2: Janus kinase 2, STAT3: signal transducer and activator of transcription 3, POMC: proopiomelanocortin, PI3K: Phosphatidylinositol-4,5-bisphosphate 3-kinase, PIP3: Phosphatidylinositol 3,4,5-trisphosphate, PIP2: Phosphatidylinositol 4,5-bisphosphate, PTEN: phosphatase and tensin homolog deleted on chromosome 10, AKT: protein kinase B, FoxO1: transcription factor forkhead box class O1, TSC1/2: Tuberous sclerosis proteins 1 and 2, Rheb: Ras homolog enriched in brain, mTOR: mammalian target of rapamycin.
